Semustine
KEGG compound C07640
Also called: Methyl-CCNU; 1-(2-Chloroethyl)-3-(4-methylcyclohexyl)-1-nitrosourea

Properties:
* Formula: C10H18ClN3O2
* Exact mass: 247.1088
* Mol weight: 247.72

Comment:
* Same as: D05822

Cross-references:
* CAS: 13909-09-6
* PubChem: 9842
* NIKKAJI: J8.456E
